Maxacalcitol and betamethasone butyrate propionate
KEGG drug D10788
Also called: Marduox (TN)

[Properties]
* Component: Maxacalcitol, Betamethasone butyrate propionate

[Efficacy]
* Antipsoriatic

[Interactions]
* DDI search

[Classification]
* Therapeutic category of drugs in Japan > 2  Agents affecting individual organs > 26  Epidermides > 269  Miscellaneous > 2699  Others

[Comment]
* Therapeutic category: 2699
* Product: D10788<JP>

[Cross-references]
* PubChem: 313369437
